Caption: In our proposed model, RS tumors can rapidly progress due to at least two effects of RasV12. First RasV12 directly induces proliferation through the MAPK pathway. Second RasV12 can also stimulate TORC1-mediated cell growth and evasion of apoptosis through ectopic activation of Insulin/PI3K pathway. Our findings pointed out that high levels of TORC1 activity could be supported by ACC-mediated de novo FA synthesis. In contrast, the lack of ACC results in a critical reduction in FA synthesis, which eventually leads to TORC1 inactivation and stimulates autophagy. It is unlikely that TORC1 inactivation in ACC-depleted cells is simply due to the loss of upstream stimulatory signals, since RasV12 and Insulin/PI3K pathway is still present in these cells and ectopic activation of Insulin/PI3K cannot fully restore TORC1’s activity in them. In addition, in our system, surprisingly AMPK do not, or just minimally account for reduced TORC1 signaling in ACC-deficient tumors. Instead, this situation can be rather interpreted as such that TORC1 cannot be fully stimulated by signals from the Insulin/PI3K pathway through a yet unknown mechanism upon the lack of FAs. The model allows for the possibility that ACC may affect other growth signaling pathways (marked by an asterisk) in addition to TORC1 while contributing to tumor cell progression
Paper: Fatty acid synthesis supports tumor progression through facilitating the activity of TORC1 signaling. Dorottya Károlyi, et al. Cell Death Dis. 2026 Dec;17(1). PMC13181055, F7
Pathway figure: FA synthesis promotes TORC1 activity and Insulin/PI3K pathway sensitivity in cancer cells
